Exploring the Value of BRD9 as a Biomarker, Therapeutic Target and Co-Target in Prostate Cancer
Exploring the Value of BRD9 as a Biomarker, Therapeutic Target and Co-Target in Prostate Cancer. Nafisa Barma, et al. Biomolecules. 2021 Dec;11(12):1794. PMC8698755, F5

An overview of BRD9 correlation with common signalling pathways involved in PCa. Flowchart signalling pathway diagram/heatmap showing mean significant Spearman’s R BRD9 correlation from datasets with genes in the JAK-STAT, MAPK and PI3K-AKT-mTOR signalling pathways. Adapted and expanded from Luzczak et al.’s []. Image created using Microsoft PowerPoint.

Text mining of the figure suggests these Homo sapiens genes: SOCS1, SOCS2, SOCS3, JAK1, SOCS4, SOCS5, SOCS7, JAK2, STAT1, JAK3, STAT2, PIM1, STAT3, BCL2, PIM2, TYK2, STAT4, STAT5A, STAT5B, STAT6, PIM3, MYC, HRAS, ARAF, MAP2K1, MAPK3, KRAS, BRAF, MAPK1, MAP2K2, RAF1, IGF1, PIK3CB, PIK3CA, PIK3C3, PIK3CG, PIK3CD, PIK3C2G, PIK3C2A, PIK3C2B, PIK3R1, PIK3R2, PIK3R5, PIK3R4, PDK1, AKT1, MTOR, RPTOR, PRR5, AKT2, DEPTOR, MLST8, PIK3R3, PIK3R6, PTEN, AKT3, AKT1S1, RICTOR, MAPKAP1
Text mining of the figure suggests these Mus musculus genes: Socs1, Socs2, Socs3, Jak1, Socs4, Socs5, Socs7, Jak2, Stat1, Jak3, Stat2, Pim1, Stat3, Bcl2, Pim2, Tyk2, Stat4, Stat5a, Stat5b, Stat6, Pim3, Myc, Hras, Araf, Map2k1, Mapk3, Kras, Braf, Mapk1, Nras, Map2k2, Raf1, Igf1, Pik3cb, Pik3ca, Pik3c3, Pik3cg, Pik3cd, Pik3c2g, Pik3c2a, Pik3c2b, Pik3r1, Pik3r2, Pik3r5, Pik3r4, Pdk1, Akt1, Mtor, Rptor, Prr5, Akt2, Deptor, Mlst8, Pik3r3, Pik3r6, Pten, Akt3, Akt1s1, Rictor, Mapkap1
